# SF-1-mediated transcription
KEGG network element N00306, Homo sapiens
Type: Reference

[Definition]
NR0B1 -| NR5A1 => (CYP11B1,CYP17A1)

[Steps]
1. NR0B1 inhibits NR5A1.
2. NR5A1 induces expression of (CYP11B1,CYP17A1).

[Genes]
  NR0B1; nuclear receptor subfamily 0 group B member 1 (GeneID 190)
  NR5A1; nuclear receptor subfamily 5 group A member 1 (GeneID 2516)
  CYP11B1; cytochrome P450 family 11 subfamily B member 1 (GeneID 1584)
  CYP17A1; cytochrome P450 family 17 subfamily A member 1 (GeneID 1586)

[Network maps]
  CRH-ACTH-cortisol signaling (nt06310)

[Pathways]
  Cortisol synthesis and secretion (hsa04927)

[References]
  Hanley NA et al. Expression profiles of SF-1, DAX1, and CYP17 in the human fetal adrenal gland: potential interactions in gene regulation. Mol Endocrinol 15:57-68 (2001) doi:10.1210/mend.15.1.0585
  Gummow BM et al. Reciprocal regulation of a glucocorticoid receptor-steroidogenic factor-1 transcription complex on the Dax-1 promoter by glucocorticoids and adrenocorticotropic hormone in the adrenal cortex. Mol Endocrinol 20:2711-23 (2006) doi:10.1210/me.2005-0461
  Bland ML et al. Tissue growth and remodeling of the embryonic and adult adrenal gland. Ann N Y Acad Sci 995:59-72 (2003) doi:10.1111/j.1749-6632.2003.tb03210.x
  Schimmer BP and White PC. Minireview: steroidogenic factor 1: its roles in differentiation, development, and disease. Mol Endocrinol 24:1322-37 (2010) doi:10.1210/me.2009-0519
